A compound

[Properties]
  Formula: C39H66O2S2
  Exact mass: 630.4504
  Mol weight: 631.07

[Reactions]
  2 Caldariellaquinol + Oxygen + n H+ <=> 2 this compound + 2 H2O + n H+ (R10444, EC 7.1.1.4)

This compound is Caldariellaquinone.
KEGG compound C20624

[Cross-references]
  CAS: 63693-26-5
  PubChem: 172232348
